Reaction: a reduced one electron carrier + ATP + a [Co(II) dimethylamine-specific corrinoid protein] + H2O = ADP + a [Co(I) methylamine-specific corrinoid protein] + Acceptor + phosphate
Not balanced or not checked.
Compounds:
- a reduced one electron carrier (MNXM1134311; metacycM:Donor-H1), H4*, charge 0, SMILES [H][*]([H])([H])[H]
- ATP (MNXM3; chebi:30616), C10H12N5O13P3, charge -4, SMILES NC1=NC=NC2=C1N=CN2[C@@H]1O[C@H](COP(=O)([O-])OP(=O)([O-])OP(=O)([O-])[O-])[C@@H](O)[C@H]1O
- a [Co(II) dimethylamine-specific corrinoid protein] (MNXM731330; metacycM:Co2-MtbC-Proteins), C54H79CoN14O9*2, charge 1, SMILES [*]N[C@@H](CC1=CNC=[N+]1[Co-3]123N4C5=C(C)C6=[N+]1C(=CC1=[N+]2C(=C(C)C2=[N+]3[C@@](C)([C@H]4[C@H](CC(N)=O)[C@@]5(C)CCC(=O)NC[C@@H](C)O)[C@@](C)(CC(N)=O)[C@@H]2CCC(N)=O)[C@@](C)(CC(N)=O)[C@@H]1CCC(N)=O)C(C)(C)[C@@H]6CCC(N)=O)C([*])=O
- H2O (WATER; mnx:WATER), H2O, charge 0, SMILES [H]O[H]
- ADP (MNXM40333; chebi:456216), C10H12N5O10P2, charge -3, SMILES NC1=NC=NC2=C1N=CN2[C@@H]1O[C@H](COP(=O)([O-])OP(=O)([O-])[O-])[C@@H](O)[C@H]1O
- a [Co(I) methylamine-specific corrinoid protein] (MNXM8886; metacycM:MtmC-Proteins), C54H79CoN14O9*2, charge 0, SMILES [*]N[C@@H](CC1=CNC=[N+]1[Co-4]123N4C5=C(C)C6=[N+]1C(=CC1=[N+]2C(=C(C)C2=[N+]3[C@@](C)([C@H]4[C@H](CC(N)=O)[C@@]5(C)CCC(=O)NC[C@@H](C)O)[C@@](C)(CC(N)=O)[C@@H]2CCC(N)=O)[C@@](C)(CC(N)=O)[C@@H]1CCC(N)=O)C(C)(C)[C@@H]6CCC(N)=O)C([*])=O
- Acceptor (MNXM8975; keggC:C00028)
- phosphate (MNXM9; chebi:43474), HO4P, charge -2, SMILES [H]OP(=O)([O-])[O-]

The same reaction in each source database:
- MetaCyc: a [Co(II) methylamine-specific corrinoid protein] + a reduced one electron carrier + ATP + H2O => a [Co(I) methylamine-specific corrinoid protein] + an oxidized electron carrier + ADP + phosphate + 2 H+

Names: [Co(II) methylated amine-specific corrinoid protein] reductase
EC numbers: 1.16.99.1 ([Co(II) methylated amine-specific corrinoid protein] reductase)
Source identifiers: MetaCyc RXN-12915
MetaNetX MNXR117804
